geranylgeranyl diphosphate/geranylgeranyl-bacteriochlorophyllide a reductase
KEGG ortholog K10960
Symbol: chlP, bchP
EC: 1.3.1.83, 1.3.1.111

Reactions catalysed:
Geranylgeranyl diphosphate + 3 H+ + 3 NADPH <=> Phytyl diphosphate + 3 NADP+ (R02063)
Geranylgeranyl diphosphate + NADPH + H+ <=> Dihydrogeranylgeranyl diphosphate + NADP+ (R08754)
Dihydrogeranylgeranyl diphosphate + NADPH + H+ <=> Tetrahydrogeranylgeranyl diphosphate + NADP+ (R08755)
Tetrahydrogeranylgeranyl diphosphate + NADPH + H+ <=> Phytyl diphosphate + NADP+ (R08756)
Bacteriochlorophyll a + 3 NADP+ <=> Geranylgeranyl bacteriochlorophyllide a + 3 NADPH + 3 H+ (R11226)
Geranylgeranyl bacteriochlorophyllide b + 3 NADPH + 3 H+ <=> Bacteriochlorophyll b + 3 NADP+ (R11518)

Pathways:
Porphyrin metabolism (map00860)
Terpenoid backbone biosynthesis (map00900)
Metabolic pathways (map01100)
Biosynthesis of secondary metabolites (map01110)

Functional classification:
Enzymes > 1. Oxidoreductases > 1.3  Acting on the CH-CH group of donors > 1.3.1  With NAD+ or NADP+ as acceptor > 1.3.1.83  geranylgeranyl diphosphate reductase
Enzymes > 1. Oxidoreductases > 1.3  Acting on the CH-CH group of donors > 1.3.1  With NAD+ or NADP+ as acceptor > 1.3.1.111  geranylgeranyl-bacteriochlorophyllide a reductase

Genes in model organisms:
Arabidopsis thaliana (thale cress): AT1G74470
Oryza sativa japonica (Japanese rice): 4326207, CHLP
Synechocystis sp. PCC 6803: sll1091

Cross-references:
COG: COG0644
GO: 0045550

References:
Tanaka R et al. Reduced activity of geranylgeranyl reductase leads to loss of chlorophyll and tocopherol and to partially geranylgeranylated chlorophyll in transgenic tobacco plants expressing antisense RNA for geranylgeranyl reductase Plant Physiol 120:695-704 (1999) doi:10.1104/pp.120.3.695
Keller Y et al. Metabolic compartmentation of plastid prenyllipid biosynthesis--evidence for the involvement of a multifunctional geranylgeranyl reductase. Eur J Biochem 251:413-7 (1998) PMID:9492312
Addlesee HA and Hunter CN. Rhodospirillum rubrum possesses a variant of the bchP gene, encoding geranylgeranyl-bacteriopheophytin reductase. J Bacteriol 184:1578-86 (2002) doi:10.1128/JB.184.6.1578-1586.2002
